Pathway figure: Vicious cycle linking glycolipid metabolic disorders and ferroptosis in diabetic ulcers
Paper: Glucolipid metabolic disorders and ferroptosis in diabetic ulcers: pathogenic crossroads and therapeutic opportunities. Zaiying Yeerbao, et al. Front Endocrinol (Lausanne). 2026 Jan 28;17(NA). PMC12890650, F4
Automatic matches of the figure's words to Homo sapiens gene names (unchecked): ACSL4, AGER, MOK, DECR1, GABPA, NFE2L2

Caption: The vicious cycle linking glycolipid metabolic disorders and ferroptosis in diabetic ulcers. This model illustrates the self-sustaining feedback loop that perpetuates tissue damage and impairs healing. The cycle progresses through four key phases: (1) GLMDs Initiate Stress: Hyperglycemia and lipotoxicity create a metabolically toxic microenvironment. This upregulates ACSL4 (increasing peroxidizable lipid substrates), disrupts iron homeostasis (leading to iron overload and Fenton reaction), and suppresses the Nrf2 pathway (weakening antioxidant defenses via GPX4). (2) Ferroptosis Executes Cell Death: The confluence of abundant lipid substrates, catalytic iron, and impaired defenses leads to lethal lipid peroxidation, triggering ferroptotic death of reparative cells (e.g., endothelial cells, fibroblasts). (3) Inflammation Amplifies Damage: Dying cells release damage-associated molecular patterns (DAMPs, e.g., HMGB1, ATP). These activate immune cells (e.g., macrophages), fueling NF-κB/NLRP3 inflammasome signaling and the secretion of potent pro-inflammatory cytokines (e.g., TNF-α, IL-1β). (4) Metabolism Worsens: Inflammatory mediators, particularly TNF-α, exacerbate local insulin resistance and upregulate lipogenic pathways (including ACSL4), thereby reinforcing the initial glucolipid metabolic disorders. Key molecular hubs (e.g., ACSL4, Nrf2, AGEs-RAGE axis) critically connect the metabolic dysfunction to the cell death process. Breaking this cycle at any node represents a promising therapeutic strategy
